Reaction class: C1b-C1x:C2c+*-*+C1y:C1b-C1x; C1b-C1x:O2b+*-*+C1z:C2b-C1y; C2a-C2x:*-C2y:C2y-C1z; C2b-C1y:*-C1x:C1b+C2c-C1x+C2y; C2c-C2y:C1b+*-*+C2x:C1a+C2b-C1a+C1y; C2y-C1z:*-C1x:C1x+C1y+C2a-C1x+C1y+C2x
KEGG reaction class RC02706 (atom-type changes at the reaction centre, the different atoms and the matched atoms)

Substrate-product pairs
  ent-Copalyl diphosphate / ent-Isokaurene

Reactions
  ent-Copalyl diphosphate <=> ent-Isokaurene + Diphosphate (R09903)

Pathways
  Diterpenoid biosynthesis (rn00904)
  Biosynthesis of secondary metabolites (rn01110)

Orthologs
  ent-isokaurene synthase [EC:4.2.3.103] (K16082)
